# HcpR regulon

Organism: Thermosipho africanus TCF52B
Source: RegPrecise 3
Regulator type: Transcription factor
Regulation mode: activator
Size: 2 genes in 2 operons
Method: comparative genomics reconstruction; positions are relative to the first gene's start codon

Regulated operons:
Operon hcp
  Site: TTCGTAACCTATGTTACAGA at -79 (score 6.1)
  hcp (THA_824): Hydroxylamine reductase (EC 1.7.-.-)
Operon hcp
  Site: TCCGTAACTAATGTTACAGA at -84 (score 6.4)
  hcp (THA_1919): Hydroxylamine reductase (EC 1.7.-.-)

Biological process: Nitrosative stress response
Effector: Nitric oxide
Regulator family: CRP
Regulator locus tag: THA_1108
Regulog: HcpR - Thermotogales
